Organism: Pseudomonas aeruginosa PAO1
Location: Cytoplasmic Membrane

## Gene Ontology
Component: integral component of membrane

Protein: conserved hypothetical protein (PA5383); also called yeiH